Reaction: ATP + Nicotinate D-ribonucleotide <-> Diphosphate + Deamino-NAD+ (SABIO-RK)

Homo sapiens: nicotinamide-nucleotide adenylyltransferase (EC 2.7.7.1), NMNAT2 (Q9BZQ4). Source: Initial-rate kinetics of human NMN-adenylyltransferases: substrate and metal ion specificity, inhibition by products and multisubstrate analogues, and isozyme contributions to NAD+ biosynthesis (PMID 17402747).
  Nicotinate D-ribonucleotide + ATP => Deamino-NAD+ + Diphosphate; tissue brain; inhibited by NAD+; rate law Mixed inhibition; recombinant; pH 7.5, 30 °C; Km(Nicotinate D-ribonucleotide) 1.45e-05 ± 2.6e-06 M, kcat 6.9 ± 0.1 s^-1, concentration(NAD+) 0 to 0.001 M, Ki(NAD+) 6.72e-05 ± 1.04e-05 M, concentration(Nicotinate D-ribonucleotide) 1.1e-05 to 4.5e-05 M, concentration(unknown compound) 2e-06 to 0.02 mg/ml
  ATP + Nicotinate D-ribonucleotide => Deamino-NAD+ + Diphosphate; tissue brain; inhibited by NAD+; rate law Competitive inhibition; recombinant; pH 7.5, 30 °C; Ki(NAD+) 9.59e-05 ± 2.3e-06 M, concentration(unknown compound) 2e-06 to 0.02 mg/ml, kcat 8.8 ± 0.4 s^-1, Km(ATP) 8.89e-05 ± 1.83e-05 M, concentration(ATP) 4.5e-05 to 0.00018 M, concentration(NAD+) 0 to 0.001 M
Homo sapiens: nicotinamide-nucleotide adenylyltransferase (EC 2.7.7.1), NMNAT1 (Q9HAN9). Source: Initial-rate kinetics of human NMN-adenylyltransferases: substrate and metal ion specificity, inhibition by products and multisubstrate analogues, and isozyme contributions to NAD+ biosynthesis (PMID 17402747).
  ATP + Nicotinate D-ribonucleotide => Deamino-NAD+ + Diphosphate; tissue MCF-7 cell; inhibited by NAD+; rate law Mixed inhibition; recombinant; pH 7.5, 30 °C; Ki(NAD+) 0.0004183 ± 1.35e-05 M, kcat 42.9 ± 0.5 s^-1, Km(Nicotinate D-ribonucleotide) 6.77e-05 ± 2.2e-06 M, concentration(unknown compound) 2e-06 to 0.02 mg/ml, concentration(Nicotinate D-ribonucleotide) 1.1e-05 to 4.5e-05 M, concentration(NAD+) 0 to 0.001 M
  ATP + Nicotinate D-ribonucleotide => Diphosphate + Deamino-NAD+; tissue MCF-7 cell; inhibited by NAD+; rate law Competitive inhibition; recombinant; pH 7.5, 30 °C; concentration(NAD+) 0 to 0.001 M, concentration(ATP) 2.8e-05 to 0.00013 M, kcat 53.9 ± 1.4 s^-1, concentration(unknown compound) 2e-06 to 0.02 mg/ml, Km(ATP) 5.85e-05 ± 4.2e-06 M, Ki(NAD+) 0.000749 ± 2.96e-05 M
Homo sapiens: nicotinate-nucleotide adenylyltransferase (EC 2.7.7.18), NMNAT3 (Q96T66). Source: Initial-rate kinetics of human NMN-adenylyltransferases: substrate and metal ion specificity, inhibition by products and multisubstrate analogues, and isozyme contributions to NAD+ biosynthesis (PMID 17402747).
  Nicotinate D-ribonucleotide + ATP => Diphosphate + Deamino-NAD+; tissue MCF-7 cell; inhibited by NAD+; rate law Competitive inhibition; recombinant; pH 7.5, 30 °C; concentration(NAD+) 0 to 0.001 M, kcat 2.5 ± 0.3 s^-1, Km(Nicotinate D-ribonucleotide) 1.45e-05 ± 2.6e-06 M, concentration(Nicotinate D-ribonucleotide) 7e-06 to 2.8e-05 M, concentration(unknown compound) 2e-06 to 0.02 mg/ml, Ki(NAD+) 0.001017 ± 0.000186 M
  Nicotinate D-ribonucleotide + ATP => Diphosphate + Deamino-NAD+; tissue MCF-7 cell; inhibited by P1-(Adenosine-5')-P4-(nicotinic-acid-riboside-5')-tetraphosphate; rate law Michaelis-Menten; recombinant; pH 7.5, 30 °C; concentration(ATP) 2.1e-05 to 9e-05 M, Ki(P1-(Adenosine-5')-P4-(nicotinic-acid-riboside-5')-tetraphosphate) 4.31e-05 ± 7e-07 M, kcat 2.5 ± 0.3 s^-1, concentration(Nicotinate D-ribonucleotide) 0.00033 M, concentration(unknown compound) 2e-06 to 0.02 mg/ml, Km(ATP) 4.21e-05 ± 5.8e-06 M, concentration(P1-(Adenosine-5')-P4-(nicotinic-acid-riboside-5')-tetraphosphate) 0 to 7e-05 M
  Nicotinate D-ribonucleotide + ATP => Diphosphate + Deamino-NAD+; tissue MCF-7 cell; inhibited by P1-(Adenosine-5')-P4-(nicotinic-acid-riboside-5')-tetraphosphate; rate law Michaelis-Menten; recombinant; pH 7.5, 30 °C; Km(Nicotinate D-ribonucleotide) 0.000111 ± 2.1e-05 M, concentration(ATP) 0.00012 M, concentration(Nicotinate D-ribonucleotide) 5.5e-05 to 0.00022 M, concentration(unknown compound) 2e-06 to 0.02 mg/ml, Ki(P1-(Adenosine-5')-P4-(nicotinic-acid-riboside-5')-tetraphosphate) 2.17e-05 ± 7e-07 M, kcat 3.8 ± 0.2 s^-1, concentration(P1-(Adenosine-5')-P4-(nicotinic-acid-riboside-5')-tetraphosphate) 0 to 7e-05 M
  Nicotinate D-ribonucleotide + ATP => Deamino-NAD+ + Diphosphate; tissue MCF-7 cell; inhibited by NAD+; rate law Mixed inhibition; recombinant; pH 7.5, 30 °C; kcat 2.5 ± 0.3 s^-1, concentration(unknown compound) 2e-06 to 0.02 mg/ml, concentration(ATP) 2.1e-05 to 9e-05 M, Km(ATP) 4.21e-05 ± 5.8e-06 M, concentration(NAD+) 0 to 0.001 M, Ki(NAD+) 0.001418 ± 0.000195 M
  ATP + Nicotinate D-ribonucleotide => Deamino-NAD+ + Diphosphate; tissue MCF-7 cell; rate law Michaelis-Menten; recombinant; pH 7.5, 30 °C; concentration(Nicotinate D-ribonucleotide) 4e-05 to 0.001 M, concentration(unknown compound) 2e-06 to 0.02 mg/ml, Km(Nicotinate D-ribonucleotide) 0.000111 ± 2.1e-05 M, kcat/Km(Nicotinate D-ribonucleotide) 3.4e+04 M^-1 s^-1, kcat 3.8 ± 0.2 s^-1
Homo sapiens: nicotinate-nucleotide adenylyltransferase (EC 2.7.7.18), NMNAT2 (Q9BZQ4). Source: Initial-rate kinetics of human NMN-adenylyltransferases: substrate and metal ion specificity, inhibition by products and multisubstrate analogues, and isozyme contributions to NAD+ biosynthesis (PMID 17402747).
  Nicotinate D-ribonucleotide + ATP => Deamino-NAD+ + Diphosphate; tissue brain; inhibited by P1-(Adenosine-5')-P4-(nicotinic-acid-riboside-5')-tetraphosphate; rate law Inhibition; recombinant; pH 7.5, 30 °C; concentration(ATP) 4.5e-05 to 0.00018 M, kcat 8.8 ± 0.4 s^-1, Km(ATP) 8.89e-05 ± 1.83e-05 M, concentration(Nicotinate D-ribonucleotide) 4.5e-05 M, Ki(P1-(Adenosine-5')-P4-(nicotinic-acid-riboside-5')-tetraphosphate) 0.0006576 ± 7.34e-05 M, concentration(unknown compound) 2e-06 to 0.02 mg/ml, concentration(P1-(Adenosine-5')-P4-(nicotinic-acid-riboside-5')-tetraphosphate) 0 to 7e-05 M
  Nicotinate D-ribonucleotide + ATP => Deamino-NAD+ + Diphosphate; tissue brain; inhibited by P1-(Adenosine-5')-P4-(nicotinic-acid-riboside-5')-tetraphosphate; rate law Inhibition; recombinant; pH 7.5, 30 °C; concentration(Nicotinate D-ribonucleotide) 7e-06 to 2.8e-05 M, concentration(unknown compound) 2e-06 to 0.02 mg/ml, kcat 6.9 ± 0.1 s^-1, Ki(P1-(Adenosine-5')-P4-(nicotinic-acid-riboside-5')-tetraphosphate) 0.0001257 ± 1.74e-05 M, concentration(P1-(Adenosine-5')-P4-(nicotinic-acid-riboside-5')-tetraphosphate) 0 to 7e-05 M, Km(Nicotinate D-ribonucleotide) 1.45e-05 ± 2.6e-06 M, concentration(ATP) 0.00027 M
  Nicotinate D-ribonucleotide + ATP => Diphosphate + Deamino-NAD+; tissue brain; rate law Michaelis-Menten; recombinant; kcat/Km(Nicotinate D-ribonucleotide) 4.79e+05 M^-1 s^-1, concentration(ATP) 0.001 M, Km(Nicotinate D-ribonucleotide) 1.45e-05 ± 2.6e-06 M, concentration(Nicotinate D-ribonucleotide) 4e-05 to 0.001 M, kcat 6.9 ± 0.1 s^-1, concentration(unknown compound) 2e-06 to 0.02 mg/ml
Homo sapiens: nicotinate-nucleotide adenylyltransferase (EC 2.7.7.18), NMNAT1 (Q9HAN9). Source: Initial-rate kinetics of human NMN-adenylyltransferases: substrate and metal ion specificity, inhibition by products and multisubstrate analogues, and isozyme contributions to NAD+ biosynthesis (PMID 17402747).
  ATP + Nicotinate D-ribonucleotide => Deamino-NAD+ + Diphosphate; tissue MCF-7 cell; inhibited by P1-(Adenosine-5')-P4-(nicotinic-acid-riboside-5')-tetraphosphate; rate law Inhibition; recombinant; pH 7.5, 30 °C; Km(ATP) 5.85e-05 ± 4.2e-06 M, concentration(unknown compound) 2e-06 to 0.02 mg/ml, Ki(P1-(Adenosine-5')-P4-(nicotinic-acid-riboside-5')-tetraphosphate) 8.45e-05 ± 6.8e-06 M, concentration(P1-(Adenosine-5')-P4-(nicotinic-acid-riboside-5')-tetraphosphate) 0 to 7e-05 M, concentration(Nicotinate D-ribonucleotide) 0.0002 M, concentration(ATP) 3e-05 to 0.00012 M, kcat 53.9 ± 1.4 s^-1
  ATP + Nicotinate D-ribonucleotide => Diphosphate + Deamino-NAD+; tissue MCF-7 cell; inhibited by P1-(Adenosine-5')-P4-(nicotinic-acid-riboside-5')-tetraphosphate; rate law Inhibition; recombinant; pH 7.5, 30 °C; concentration(Nicotinate D-ribonucleotide) 3.5e-05 to 0.00014 M, Ki(P1-(Adenosine-5')-P4-(nicotinic-acid-riboside-5')-tetraphosphate) 3.69e-05 ± 3e-07 M, Km(Nicotinate D-ribonucleotide) 6.77e-05 ± 2.2e-06 M, concentration(unknown compound) 2e-06 to 0.02 mg/ml, concentration(P1-(Adenosine-5')-P4-(nicotinic-acid-riboside-5')-tetraphosphate) 0 to 7e-05 M, kcat 42.9 ± 0.5 s^-1, concentration(ATP) 0.00018 M
  Nicotinate D-ribonucleotide + ATP => Diphosphate + Deamino-NAD+; tissue MCF-7 cell; rate law Michaelis-Menten; recombinant; concentration(ATP) 0.001 M, kcat/Km(Nicotinate D-ribonucleotide) 6.33e+05 M^-1 s^-1, concentration(unknown compound) 2e-06 to 0.02 mg/ml, Km(Nicotinate D-ribonucleotide) 6.77e-05 ± 2.2e-06 M, kcat 42.9 ± 0.5 s^-1, concentration(Nicotinate D-ribonucleotide) 4e-05 to 0.001 M